Regulatory module: Module M56.7: glycogen biosynthetic process
Species: Escherichia coli str. K-12 substr. MG1655
Database: Abasy Atlas
Enriched processes: glycogen biosynthetic process (GO:0005978, q = 4.6e-02); chromosome condensation (GO:0030261, q = 6.5e-04); negative regulation of DNA-dependent DNA replication initiation (GO:0032297, q = 2.6e-02)
Method: natural decomposition of the regulatory network into locally independent modules

Genes:
- HU
- hupA: transcriptional dual regulator HU-α (HU-2)
- hupB: transcriptional dual regulator HU-β, NS1 (HU-1)
- pgm: phosphoglucomutase
- seqA: SeqA, negative modulator of initiation of replication
